Organism: Homo sapiens

Regulation collected from pathway and interaction resources:
1. Binding partners, no direction known: PITPNA [HINT, SPIKE; PMID 17353931, 33961781, 17145710]

Intercellular roles and location: intracellular, transmembrane

Target: HSDL1
Identifier: Q3SXM5
Protein name: Inactive hydroxysteroid dehydrogenase-like protein 1